EC 4.3.1.29: D-glucosaminate-6-phosphate ammonia-lyase (BRENDA)
Reaction: 6-phospho-D-glucosaminate = 2-dehydro-3-deoxy-6-phospho-D-gluconate + NH3
Class: Lyases > Carbon-nitrogen lyases > Ammonia-lyases
Synonyms: D-glucosaminate-6-phosphate ammonia lyase, D-glucosaminic acid 6-phosphate dehydratase, DgaE
MetaCyc pathways: D-glucosaminate degradation

Protein:
- serovar typhimurium; Salmonella enterica subsp. enterica [Miller 2013]
- dgaE (D0ZLR3); Salmonella enterica subsp. enterica serovar Typhimurium [Phillips 2018]

Natural substrates and products:
- 2-amino-2-deoxy-D-gluconate 6-phosphate -> 2-dehydro-3-deoxy-6-phospho-D-gluconate + NH3; Salmonella enterica subsp. enterica serovar Typhimurium [Phillips 2018]
- 6-phospho-D-glucosaminate => 2-dehydro-3-deoxy-6-phospho-D-gluconate + NH3; Salmonella enterica subsp. enterica [Miller 2013]

Substrates and products:
- 2-amino-2-deoxy-D-gluconate 6-phosphate -> 2-dehydro-3-deoxy-6-phospho-D-gluconate + NH3 (the enzyme is highly efficient and highly specific for 2-amino-2-deoxy-D-gluconate 6-phosphate. A mechanism is proposed that requires a second catalytic base located on the D-face of the substrate-pyridoxal-5'-phosphate complex. Deprotonation is followed by elimination of water to give an aminoacrylate intermediate, which tautomerizes and undergoes hydrolysis to give the product, 2-dehydro-3-deoxygluconate-6-phosphate); Salmonella enterica subsp. enterica serovar Typhimurium [Phillips 2018]

Cofactors:
- pyridoxal 5'-phosphate (a second catalytic base located on the D-face of the substrate-pyridoxal 5'-phosphate complex. Deprotonation is followed by elimination of water to give an aminoacrylate intermediate, which tautomerizes and undergoes hydrolysis to give the product, 2-dehydro-3-deoxygluconate-6-phosphate); Salmonella enterica subsp. enterica serovar Typhimurium [Phillips 2018]

Metals and ions:
- KCl (modest (about 30%) activation at 0.05 M, strongly inhibition (more than 50%) at higher concentrations (0.5 M)); Salmonella enterica subsp. enterica serovar Typhimurium [Phillips 2018]
- NaCl (modest (about 30%) activation at 0.05 M, strongly inhibition (more than 50%) at higher concentrations (0.5 M)); Salmonella enterica subsp. enterica serovar Typhimurium [Phillips 2018]

Inhibitors (-):
- no significant inhibition with D-serine at concentrations up to 200 mM; Salmonella enterica subsp. enterica serovar Typhimurium [Phillips 2018]
- alpha-glycerophosphate (weak competitive inhibitor); Salmonella enterica subsp. enterica serovar Typhimurium [Phillips 2018]
- phosphate (weak competitive inhibitor); Salmonella enterica subsp. enterica serovar Typhimurium [Phillips 2018]

Ki:
- 32 mM for alpha-glycerophosphate (pH 8, 37°C); Salmonella enterica subsp. enterica serovar Typhimurium [Phillips 2018]
- 38 mM for phosphate (pH 8, 37°C); Salmonella enterica subsp. enterica serovar Typhimurium [Phillips 2018]

KM:
- 0.14 mM for 2-amino-2-deoxy-D-gluconate 6-phosphate (pH 8, 37°C); Salmonella enterica subsp. enterica serovar Typhimurium [Phillips 2018]

kcat:
- 27.4 s-1 for 2-amino-2-deoxy-D-gluconate 6-phosphate (pH 8, 37°C); Salmonella enterica subsp. enterica serovar Typhimurium [Phillips 2018]

kcat/KM:
- 196 mM-1 s-1 for 2-amino-2-deoxy-D-gluconate 6-phosphate (pH 8, 37°C); Salmonella enterica subsp. enterica serovar Typhimurium [Phillips 2018]

Specific activity:
- 6.2 µmol/min/mg (in 0.1 M potassium phosphate, pH 7.0, at 37°C); Salmonella enterica subsp. enterica [Miller 2013]

Source tissue:
- culture condition:D-glucosaminate-grown cell; Salmonella enterica subsp. enterica [Miller 2013]

Subunits:
- dimer (2 * 39323, calculated from sequence); Salmonella enterica subsp. enterica serovar Typhimurium [Phillips 2018]

Molecular weight:
- 84000 Da (gel filtration); Salmonella enterica subsp. enterica serovar Typhimurium [Phillips 2018]

pH optimum:
- 7.5-8.5; Salmonella enterica subsp. enterica serovar Typhimurium [Phillips 2018]

Cloning:
- expressed in Escherichia coli BL21(DE3lambda) cells; Salmonella enterica subsp. enterica [Miller 2013]

Purification:
- Ni affinity column chromatography; Salmonella enterica subsp. enterica [Miller 2013]

Names used:
- D-glucosaminic acid 6-phosphate dehydratase; Salmonella enterica subsp. enterica [Miller 2013]
- DgaE; Salmonella enterica subsp. enterica [Miller 2013]
- DGL; Salmonella enterica subsp. enterica serovar Typhimurium [Phillips 2018]

References:
[Miller 2013] Miller, K.A.; Phillips, R.S.; Mrazek, J.; Hoover, T.R. Salmonella utilizes D-glucosaminate via a mannose family phosphotransferase system permease and associated enzymes (2013), J. Bacteriol., 195, 4057-4066.
[Phillips 2018] Phillips, R.S.; Ting, S.C.; Tetsadjio, A.G.; Anderson, K.L.; Friez, K.M.; Miller, K.A.; Hoover, T.R. Properties and mechanism of D-glucosaminate-6-phosphate ammonia-lyase An aminotransferase family enzyme with D-amino acid specificity (2018), Biochim. Biophys. Acta, 1866, 799-805 .